Reaction: H2O + Adrenocorticotropic hormone 1-39 <-> Peptide + Adrenocorticotropic hormone 1-15 (SABIO-RK)

Saccharomyces cerevisiae: yapsin 1 (EC 3.4.23.41), YPS1 (P32329). Source: Specificity and kinetic studies on the cleavage of various prohormone mono- and paired-basic residue sites by yeast aspartic protease 3 (PMID 8626758).
  H2O + Adrenocorticotropic hormone 1-39 => Peptide + Adrenocorticotropic hormone 1-15; rate law Michaelis-Menten; recombinant; pH 4, 37 °C; kcat 55.3 s^-1, Vmax 5.533e-13 ± 8e-14 mol/s, concentration(unknown compound) 1e-10 M, concentration(Adrenocorticotropic hormone 1-39) 1.1e-05 to 8.8e-05 M, kcat/Km(Adrenocorticotropic hormone 1-39) 3.1e+06 M^-1 s^-1, Km(Adrenocorticotropic hormone 1-39) 1.77e-05 ± 2e-06 M